Acetone
Homo sapiens, Comparative Toxicogenomics Database, MeSH D000096

Acetone results in increased expression of mRNA:
- CCND1, FGFR2, ITGA5 (PMID 12720008)
- FN1 (PMID 33064461)

Acetone results in decreased activity of protein:
- CAT (PMID 16169704)

Interactions in context:
- Acetone promotes the reaction [CYP2C9 protein results in increased hydroxylation of Tolbutamide] (PMID 10611138)
- CYP2E1 protein results in increased metabolism of Acetone (PMID 15576447)
- [Acetone co-treated with Olive Oil] results in increased expression of IL13 mRNA (PMID 21252390)
- [Acetone co-treated with Olive Oil] results in increased expression of IL4 mRNA (PMID 21252390)
- [Acetone co-treated with Olive Oil] results in increased expression of IL5 mRNA (PMID 21252390)
- [Acetone co-treated with Olive Oil] results in increased expression of TNF mRNA (PMID 21252390)

Effects on cell and tissue processes:
- [Propofol affects acetone metabolic process] which results in increased abundance of Acetone, in Ovary, Cell Line, Tumor (PMID 36207479)
